Reaction: (2E)-geranial + H(+) + NADPH = NADP(+) + (-)-thujan-3-ol
Mass and charge balanced.
Compounds:
- (2E)-geranial (MNXM1368412; chebi:16980), C10H16O, charge 0, SMILES CC(C)=CCC/C(C)=C/C=O
- H(+) (MNXM1; mnx:PROTON), H, charge 1, SMILES [H+]
- NADPH (MNXM738702; chebi:57783), C21H26N7O17P3, charge -4, SMILES NC(=O)C1=CN([C@@H]2O[C@H](COP(=O)([O-])OP(=O)([O-])OC[C@H]3O[C@@H](N4C=NC5=C4N=CN=C5N)[C@H](OP(=O)([O-])[O-])[C@@H]3O)[C@@H](O)[C@H]2O)C=CC1
- NADP(+) (MNXM5; chebi:58349), C21H25N7O17P3, charge -3, SMILES NC(=O)C1=CC=C[N+]([C@@H]2O[C@H](COP(=O)([O-])OP(=O)([O-])OC[C@H]3O[C@@H](N4C=NC5=C4N=CN=C5N)[C@H](OP(=O)([O-])[O-])[C@@H]3O)[C@@H](O)[C@H]2O)=C1
- (-)-thujan-3-ol (MNXM97633; metacycM:CPD-14065), C10H18O, charge 0, SMILES CC(C)[C@]12C[C@H](O)[C@H](C)[C@@H]1C2

The same reaction in each source database:
- ModelSEED: NADP + (-)-thujan-3-ol = NADPH + H+ + Geranial

Names: alcohol dehydrogenase [NAD(P)+]; ALCOHOL-DEHYDROGENASE-NADP+-RXN.c.metaexp.CPD-14065_GERANIAL_NADP_NADPH; alcohol dehydrogenase [NAD(P)]; alcohol:NAD(P)+ oxidoreductase; aldehyde reductase (NADPH/NADH); retinal reductase; alcohol dehydrogenase [NAD(P)(+)]
EC numbers: 1.1.1.71 (alcohol dehydrogenase [NAD(P)(+)])
Source identifiers: ModelSEED rxn36008
MetaNetX MNXR181343
